Tricarboxylic acid cycle in Escherichia coli O127:H6 (strain E2348/69 / EPEC)

Class: Carbohydrate metabolism

Sub-pathway: oxaloacetate from (S)-malate (quinone route)
Step 1 of 1: Probable malate:quinone oxidoreductase, gene mqo (E2348C_2355), UniProt B7UFM4, EC 1.1.5.4
  (S)-malate + a quinone = a quinol + oxaloacetate [RHEA:46012]
  Cofactors: FAD
  Evidence for the pathway: by sequence model
